mtch2 (ZFIN:ZDB-GENE-991008-9)
GO-CAM causal activity model. Organism: Danio rerio.

Annotated activities:
- mtch2 acts causally upstream of or within liver development [mutant phenotype: PMID 27468124]
- mtch2 acts causally upstream of or within digestive tract development [mutant phenotype: PMID 27468124]
- mtch2 acts causally upstream of or within fat cell differentiation [mutant phenotype: PMID 27468124]